lipopolysaccharide (Ecoli) (cpd15652) in ModelSEED biochemistry

formula C171H304N4O88P2, charge 0, mass 3882.0

BiGG lps_EC

Formed in:
- 2 UDP-glucose + 2 CDPethanolamine + 3 CMP-KDO + kdo2-lipid a + 3 ADP-L-glycero-D-manno-heptose <=> 3 ADP + 2 UDP + 3 CMP + 3 H+ + 2 CDP + lipopolysaccharide (Ecoli) (rxn10088)
Consumed in:
- 0.000129 lipopolysaccharide (Ecoli) + 0.000505 Peptidoglycan polymer (n subunits) <=> 0.000505 Peptidoglycan polymer (n-1 subunits) + Gram negative cell wall (rxn11922)